Organism: Mycobacterium tuberculosis
Source: iPTMnet
Note: the organism is that of the substrates

Substrates (phosphorylation sites) (6):
- fhaB (FHA domain-containing protein FhaB): T36 (UniProt); PMID 19826007
- garA (glycogen accumulation regulator GarA): T22 (UniProt); PMID 15978616
- pstP (phosphoserine/threonine phosphatase PstP): T137 (UniProt); T141 (UniProt); T174 (UniProt); T290 (UniProt); PMID 21423706
- regX3 (two component sensory transduction protein RegX): T100 (UniProt); T191 (UniProt); T217 (UniProt); PMID 31160336
- rmlA (glucose-1-phosphate thymidylyltransferase): T12 (UniProt); T197 (UniProt); T54 (UniProt); PMID 33868202
- rseA (anti-sigma E factor RseA): T39 (UniProt); PMID 20025669

Enzyme: PknB
